MNXR180176: TR_met430_c_x

Reaction: (E)-coniferaldehyde [side 1] = (E)-coniferaldehyde [side 2]
Mass and charge balanced. Transport between compartments.
Compounds:
- (E)-coniferaldehyde (MNXM858; chebi:16547), C10H10O3, charge 0, SMILES COC1=CC(/C=C/C=O)=CC=C1O

The same reaction in each source database:
- ModelSEED rxn32505 (TR_met430_c_x): Ferulaldehyde [inside] = Ferulaldehyde [outside]
